Curated chemical-gene interactions, Comparative Toxicogenomics Database
Organism: Rattus norvegicus

The compound results in decreased expression of mRNA:
- Npr1, Npr2, Npr3 (PMID 19463747)

The compound results in increased expression of mRNA:
- Havcr1, Krt14 (PMID 23142791)

The compound results in increased expression of protein:
- Ren (PMID 19463747)

Compound: 2-bromoethylamine (MeSH C004504)
